N-(8'-hydroxygeranyl)-L-glutamate + reduced [NADPH--hemoprotein reductase] + O2 = N-(8'-oxogeranyl)-L-glutamate + oxidized [NADPH--hemoprotein reductase] + 2 H2O + H(+)
Rhea reaction RHEA:68164

Left side:
- N-(8'-hydroxygeranyl)-L-glutamate [N-(8'-hydroxygeranyl)-L-glutamate(1−)]: CHEBI:176971; formula C15H24NO5, charge -1; SMILES C/C(=C\CC/C(C)=C/C[NH2+][C@@H](CCC(=O)[O-])C(=O)[O-])CO
- reduced [NADPH--hemoprotein reductase]: GENERIC:11964; reactive part FMNH2 (CHEBI:57618)
- O2 [dioxygen]: CHEBI:15379; formula O2, charge 0; SMILES O=O
Right side:
- N-(8'-oxogeranyl)-L-glutamate [N-(8'-oxogeranyl)-L-glutamate(1−)]: CHEBI:176972; formula C15H22NO5, charge -1; SMILES C/C(C=O)=C\CC/C(C)=C/C[NH2+][C@@H](CCC(=O)[O-])C(=O)[O-]
- oxidized [NADPH--hemoprotein reductase]: GENERIC:11965; reactive part FMN (CHEBI:58210)
- H(+) [hydron]: CHEBI:15378; formula H, charge 1; SMILES [H+]
- 2 x H2O [water]: CHEBI:15377; formula H2O, charge 0; SMILES O
Reaction SMILES (left to right): C/C(=C\CC/C(C)=C/C[NH2+][C@@H](CCC(=O)[O-])C(=O)[O-])CO.CC1=C(C)C=C2C(=C1)NC1=C(NC(=O)NC1=O)N2C[C@H](O)[C@H](O)[C@H](O)COP(=O)([O-])[O-].O=O>>C/C(C=O)=C\CC/C(C)=C/C[NH2+][C@@H](CCC(=O)[O-])C(=O)[O-].CC1=C(C)C=C2C(=C1)/N=C1/C(=O)[N-]C(=O)N=C1N2C[C@H](O)[C@H](O)[C@H](O)COP(=O)([O-])[O-].[H]O[H].[H]O[H].[H+]
Status: approved, chemically balanced.
Cross-references: MetaCyc RXN-20903

Enzymes curated in Swiss-Prot (1 proteins, 1 organisms):
- Pseudo-nitzschia multiseries (Marine planktonic diatom) (Nitzschia pungens f. multiseries): dabD, N-geranyl-L-glutamate oxidase (A0A386KZI3; physiological direction left-to-right; experimental; PMID:30262498)

Literature: PMID:30262498
